An enzyme

[Reaction]
* (1) UDP-alpha-D-glucose + (20S)-ginsenoside Rh2 = UDP + (20S)-ginsenoside Rg3
* (2) UDP-alpha-D-glucose + ginsenoside F2 = UDP + ginsenoside Rd

[Reactions in KEGG]
* UDP-glucose + (20S)-Ginsenoside Rh2 <=> UDP + Ginsenoside Rg3 (R12385)
* UDP-glucose + Ginsenoside F2 <=> UDP + Ginsenoside Rd (R12386)

[Substrates]
* UDP-alpha-D-glucose; (20S)-ginsenoside Rh2; ginsenoside F2

[Products]
* UDP; (20S)-ginsenoside Rg3; ginsenoside Rd

[Pathways]
* Biosynthesis of various plant secondary metabolites (map00999)
* Biosynthesis of secondary metabolites (map01110)

Name of this enzyme: protopanaxadiol-type ginsenoside-3-O-glucoside 2''-O-glucosyltransferase
EC 2.4.1.365
Class: Transferases > Glycosyltransferases > Hexosyltransferases
Systematic name: UDP-alpha-D-glucose:3-O-glucosyl-protopanaxadiol-type ginsenoside 2''-O-glucosyltransferase
Also called: UGT94Q2 (gene name)

[Comment]
* The enzyme, characterized from the plant Panax ginseng, transfers a glucosyl moiety to the 2'' position of the glucose moiety in the protopanaxadiol-type ginsenoside-3-O-glucosides (20S)-ginsenoside Rh2 and ginsenoside F2.

[Orthologs]
* protopanaxadiol-type ginsenoside-3-O-glucoside 2''-O-glucosyltransferase (UGT94Q2, K23522)

[History]
* EC 2.4.1.365 created 2019

[References]
* Jung SC et al. Two ginseng UDP-glycosyltransferases synthesize ginsenoside Rg3 and Rd. Plant Cell Physiol 55:2177-88 (2014) PMID:25320211
